Organism: Mus musculus

Ligands in cell-cell communication lists:
Agt (Angiotensinogen): listed by NicheNet v1; predicted
Apln (Apelin): listed by NicheNet v1; predicted
App (Amyloid-beta precursor protein): listed by CellTalkDB; PMID 28455519, 31719824
Avp (Vasopressin-neurophysin 2-copeptin): listed by NicheNet v1; predicted
Calcium: listed by MEBOCOST; metabolite receptor
Cck (Cholecystokinin): listed by NicheNet v1; predicted
Ccl19 (C-C motif chemokine 19): listed by NicheNet v1; predicted
Ccl20 (C-C motif chemokine 20): listed by NicheNet v1; predicted
Ccl21a (C-C motif chemokine 21a): listed by NicheNet v1; predicted
Ccl25 (C-C motif chemokine 25): listed by NicheNet v1; predicted
Ccl28 (C-C motif chemokine 28): listed by NicheNet v1; predicted
Ccl5 (C-C motif chemokine 5): listed by NicheNet v1; predicted
Cort (Cortistatin): listed by NicheNet v1; predicted
Cxcl1 (Growth-regulated alpha protein): listed by NicheNet v1; predicted
Cxcl10 (C-X-C motif chemokine 10): listed by NicheNet v1; predicted
Cxcl11 (C-X-C motif chemokine 11): listed by NicheNet v1; predicted
Cxcl12 (Stromal cell-derived factor 1): listed by NicheNet v1; predicted
Cxcl13 (C-X-C motif chemokine 13): listed by NicheNet v1; predicted
Cxcl16 (C-X-C motif chemokine 16): listed by NicheNet v1; predicted
Cxcl2 (C-X-C motif chemokine 2): listed by NicheNet v1; predicted
Cxcl5 (C-X-C motif chemokine 5): listed by NicheNet v1; predicted
Cxcl9 (C-X-C motif chemokine 9): listed by NicheNet v1; predicted
Edn1 (Endothelin-1): listed by NicheNet v1; predicted
Edn2 (Endothelin-2): listed by NicheNet v1; predicted
Edn3 (Endothelin-3): listed by NicheNet v1; predicted
F2 (Prothrombin): listed by NicheNet v1; predicted
Gal (Galanin peptides): listed by NicheNet v1; predicted
Gast (Gastrin): listed by NicheNet v1; predicted
Gcg (Pro-glucagon): listed by NicheNet v1; predicted
Ghrl (Appetite-regulating hormone): listed by NicheNet v1; predicted
Glutathione: listed by MEBOCOST; metabolite receptor; PMID 35054903
Gm13306: listed by NicheNet v1; predicted
Gnrh1 (Progonadoliberin-1): listed by NicheNet v1; predicted
Grp (Gastrin-releasing peptide): listed by NicheNet v1; predicted
Hc: listed by NicheNet v1; predicted
Hcrt (Hypocretin neuropeptide precursor): listed by NicheNet v1; predicted
Insl5 (Insulin-like peptide INSL5): listed by NicheNet v1; predicted
L-Tryptophan: listed by MEBOCOST; metabolite receptor
Nmb (Neuromedin-B): listed by NicheNet v1; predicted
Npff (Pro-FMRFamide-related neuropeptide FF): listed by NicheNet v1; predicted
Npy (Pro-neuropeptide Y): listed by NicheNet v1; predicted
Nts (Neurotensin/neuromedin N): listed by NicheNet v1; predicted
Oxidized glutathione: listed by MEBOCOST; metabolite receptor; PMID 35054903
Oxt (Oxytocin-neurophysin 1): listed by NicheNet v1; predicted
Pdyn (Proenkephalin-B): listed by NicheNet v1; predicted
Penk (Proenkephalin-A): listed by NicheNet v1; predicted
Pf4 (Platelet factor 4): listed by NicheNet v1; predicted
Pmch (Pro-MCH): listed by NicheNet v1; predicted
Pnoc (Prepronociceptin): listed by NicheNet v1; predicted
Pomc (Pro-opiomelanocortin): listed by NicheNet v1; predicted
Ppbp: listed by NicheNet v1; predicted
Ppy (Pancreatic polypeptide prohormone): listed by NicheNet v1; predicted
Prok1 (Prokineticin-1): listed by NicheNet v1; predicted
Pyy (Peptide YY): listed by NicheNet v1; predicted
Qrfp (Orexigenic neuropeptide QRFP): listed by NicheNet v1; predicted
Rln3 (Relaxin-3): listed by NicheNet v1; predicted
Saa1 (Serum amyloid A-1 protein): listed by NicheNet v1; predicted
Spermine: listed by MEBOCOST; metabolite receptor
Sst (Somatostatin): listed by NicheNet v1; predicted
Trh (Pro-thyrotropin-releasing hormone): listed by NicheNet v1; predicted
Uts2 (Urotensin-2): listed by NicheNet v1; predicted
Uts2b (Urotensin-2B): listed by NicheNet v1; predicted
Xcl1 (Lymphotactin): listed by NicheNet v1; predicted

Receptor: Casr
Protein name: Extracellular calcium-sensing receptor